MIBiG BGC0001420: myxochromide D

Organism: Hyalangium minutum (NCBI taxon 394096)
Biosynthetic class: NRPS, Type I (thioesterases mchC (Type I); release by macrolactonization); PKS, Iterative type I
Locus: KX622590.1
Annotation: completeness complete, quality questionable.

Compounds
- myxochromide D: C39H56N6O8, 736.4160 Da; SMILES C1(=O)N[C@@H](CC(C)C)C(=O)N[C@@H](C)C(=O)N[C@@H](CCC(=O)N)C(=O)O[C@H](C)[C@H](N(C)C(=O)/C=C/C=C/C=C/C=C/C=C/C=C/C=C/CC)C(=O)N[C@@H]1C; structure evidence: Mass spectrometry

Genes, in cluster order
- APZ78710.1 (886 aa, + strand): uncharacterized protein
- APZ78711.1 (213 aa, - strand): uncharacterized protein
- APZ78712.1 (115 aa, + strand): pilus assembly protein PilZ
- APZ78713.1 (516 aa, - strand): amino acid dehydrogenase
- mchA (APZ78714.1; 2166 aa, + strand): polyketide synthase. predicted role: biosynthetic; domain order PKS_KS(Hybrid-KS) - PKS_AT - PKS_DH - PKS_ER - PKS_KR - PKS_PP
- mchB (APZ78715.1; 3047 aa, + strand): nonribosomal peptide synthetase. predicted role: biosynthetic; domain order Condensation_LCL - AMP-binding - nMT - PCP - Condensation_LCL - AMP-binding - PCP - Epimerization - TIGR01720
- mchC (APZ78716.1; 4466 aa, + strand): nonribosomal peptide synthetase. predicted role: biosynthetic; domain order NRPS-COM_Nterm - Condensation_DCL - AMP-binding - PCP - Condensation_LCL - AMP-binding - PCP - Condensation_LCL - AMP-binding - PCP - Condensation_LCL - AMP-binding - PCP - Thioesterase
- mchD (APZ78717.1; 157 aa, + strand): membrane protein
- APZ78718.1 (516 aa, - strand): benzoate-CoA ligase family protein. predicted role: biosynthetic, additional; domain order AMP-binding
- APZ78719.1 (755 aa, - strand): 8-amino-7-oxononanoate synthase. predicted role: biosynthetic, additional; domain order Aminotran_1_2
- APZ78720.1 (106 aa, - strand): phosphopantetheine-binding protein. predicted role: biosynthetic, additional; domain order ACP
- APZ78721.1 (533 aa, - strand): acyl-CoA dehydrogenase. predicted role: biosynthetic, additional; domains Acyl-CoA_dh_M, Acyl-CoA_dh_1
- APZ78722.1 (566 aa, - strand): acyl-CoA synthetase. predicted role: biosynthetic, additional; domain order CAL_domain

Assembly line
Module 1 on mchA (PKS modular): ketosynthase - acyltransferase - dehydratase - enoylreductase - ketoreductase - ACP. iterative
Module 2 on mchB (NRPS type1): condensation (LCL) - adenylation selecting threonine [Sequence-based prediction] - methyltransferase
Module 3 on mchB (NRPS type1): condensation (LCL) - adenylation selecting alanine [Sequence-based prediction] - epimerase
Module 4 on mchC (NRPS type1): condensation (DCL) - adenylation selecting leucine [Sequence-based prediction]
Module 6 on mchC (NRPS type1): condensation (LCL) - adenylation selecting alanine [Sequence-based prediction]
Module 7 on mchC (NRPS type1): condensation (LCL) - adenylation selecting glutamine [Sequence-based prediction]

References: PMID 28128551